# STE20, Ste20p (Saccharomyces cerevisiae S288c)

Lipid-related gene in the LIPID MAPS Proteome Database (LMP006941). Gene ID 856382. UniProt Q03497.

Synonyms: -
EC Number: 2.7.11.1
KEGG pathways: MAPK signaling pathway - yeast
Reactome pathways: Regulation of PAK-2p34 activity by PS-GAP/RHG10; Regulation of activated PAK-2p34 by proteasome mediated degradation
GO function: ATP binding (IEA); MAP kinase kinase kinase kinase activity (IDA); histone kinase activity (H2B-S14 specific) (IDA); identical protein binding (IPI)
GO process: MAPK cascade (IDA); activation of MAPKKK activity (IDA); bipolar cellular bud site selection (IMP); budding cell apical bud growth (IMP); cellular response to heat (IMP); histone H2B-S14 phosphorylation (IDA); invasive growth in response to glucose limitation (IMP); negative regulation of gene expression (IMP); osmosensory signaling pathway via Sho1 osmosensor (IMP); pheromone-dependent signal transduction involved in conjugation with cellular fusion (IMP); positive regulation of apoptotic process (IMP); protein phosphorylation (IDA); pseudohyphal growth (IMP); regulation of exit from mitosis (IMP); signal transduction involved in filamentous growth (IMP); sterol import (IMP); stress granule assembly (IMP); vacuole inheritance (IMP)
GO component: cytoplasm (IDA); incipient cellular bud site (IDA); mating projection tip (IDA); nucleus (IDA)
Domains: CRIB domain; Protein kinase domain; Protein kinase, ATP binding site; Protein kinase-like domain; Serine/threonine-protein kinase, active site; Serine/threonine/dual specificity protein kinase, catalytic domain